# C1a-C1y:*+*-N5y+O2x:C8y-C1y; C1b-C1y:*-O2x:C1b+C8y-C1b+C1y; C8y-C1y:N5x+*-*+O1a:C1a+C8y-C1y+C1y; C8y-C1y:S2x+*-*+O1a:C1b+C8y-C1y+C1y
KEGG reaction class RC03253 (atom-type changes at the reaction centre, the different atoms and the matched atoms)

Substrate-product pairs:
* NAD+ / ADP-5-ethyl-4-methylthiazole-2-carboxylate

Reactions:
* NAD+ + Glycine + [Protein]-L-cysteine <=> ADP-5-ethyl-4-methylthiazole-2-carboxylate + Nicotinamide + [Protein]-dehydroalanine + 3 H2O (R10685)
* NAD+ + Glycine + Hydrogen sulfide <=> Nicotinamide + ADP-5-ethyl-4-methylthiazole-2-carboxylate + 3 H2O (R12026)

Pathways:
* Thiamine metabolism (rn00730)
* Metabolic pathways (rn01100)
* Biosynthesis of cofactors (rn01240)

Orthologs:
* cysteine-dependent adenosine diphosphate thiazole synthase [EC:2.4.2.60] (K03146)
* sulfide-dependent adenosine diphosphate thiazole synthase [EC:2.4.2.59] (K22699)
